Curated chemical-gene interactions, Comparative Toxicogenomics Database
Organism: Rattus norvegicus

The compound results in decreased activity of protein:
- Casp3, Casp8, Casp9 (PMID 21467741)

The compound results in decreased expression of protein:
- Tnf (PMID 21467741)

Compound: 7,7'-dimethoxy-(4,4'-bi-1,3-benzodioxole)-5,5'-dicarboxylic acid dimethyl ester (MeSH C041398)
